AMP biosynthesis via salvage pathway in Streptococcus suis (strain 05ZYH33)

Class: Purine metabolism

Sub-pathway: AMP from ADP
Step 1 of 1: Adenylate kinase, gene adk (SSU05_0091), UniProt A4VSH4, EC 2.7.4.3
  AMP + ATP = 2 ADP [RHEA:12973]
  Location: Cytoplasm
  Function: Catalyzes the reversible transfer of the terminal phosphate group between ATP and AMP. Plays an important role in cellular energy homeostasis and in adenine nucleotide metabolism.
  Evidence for the pathway: by sequence model

Sub-pathway: AMP from adenine
Step 1 of 1: Adenine phosphoribosyltransferase, gene apt (SSU05_1307), UniProt A4VVY4, EC 2.4.2.7
  AMP + diphosphate = 5-phospho-alpha-D-ribose 1-diphosphate + adenine [RHEA:16609]
  Location: Cytoplasm
  Function: Catalyzes a salvage reaction resulting in the formation of AMP, that is energically less costly than de novo synthesis.
  Evidence for the pathway: by sequence model
